Pathway figure: Modes of action of environmental risk factors for autism at excitatory synapses in the CNS
Paper: Environmental Factors in Autism. Andreas M. Grabrucker. Front Psychiatry. 2012;3:118. PMC3548163, F2
Possible Homo sapiens genes, matched automatically to the figure's text: IGF1, GPR39, IGF1R

Caption: Modes of action of environmental risk factors for autism at excitatory synapses in the CNS. Scaffold proteins within the PSD such as proteins of the Shank family build a dense meshwork of interacting protein complexes including Homer, mGluR, AMPAR, and GKAP further connecting to PSD95 and NMDAR. These synaptic components are regulated via signaling cascades such as the p38 MAPK and ERK pathway and altogether ultimately determine the immediate and long-term response to a synaptic stimulus. Environmental factors that have been discussed in autism may influence this signaling outcome on various levels. Zn2+-deficiency for instance might be able to alter the PSD scaffold via Shank2 and Shank3 and additionally influences NMDAR, TrkB receptor, and GPR39 receptor signaling. Moreover, Zn2+ that might be released from presynaptic vesicles or postsynaptic metallothioneins can affect IGF1 signaling and gene expression via MTF1. Immune system abnormalities, including the expression of cytokines such as TNF-α, Il-1β, IL-18, and IL-6 will affect mGluR, p38 MPAK, and ERK signaling, pathways that are also activated by the receptors mentioned above.
